Candidate Homo sapiens genes, from OCR of the figure and alias matching: TPH2, TPH1, PC

Caption: A model of 5-HT biosynthesis and metabolism in peripheral tissues. 5-HT synthesis is dependent on the enzyme tryptophan hydroxylase (TPH); the released 5-HT is controlled by the autonomous nervous system and released locally into the circulatory system, and most of them are stored in platelets. Reuptake of 5-HT is mediated by SERT. The effects of 5-HT are mediated through 14 serotonergic receptors that have been grouped into seven broad families. All 5-HTRs are G protein-coupled receptors (GPCRs), except 5-HT3 that is a ligand-gated cationic channel. 5-HT GPCRs were coupled to all three canonical signaling pathways through Gαi/O, Gαq/11, and Gs that are involved in the cAMP pathway and allow this receptor family to modulate several biochemical signaling pathways.
Paper: Serotonin and Its Receptor as a New Antioxidant Therapeutic Target for Diabetic Kidney Disease. Yu Yang, et al. J Diabetes Res. 2017;2017:7680576. PMC5591914, F1
Pathway figure: 5-HT biosynthesis and metabolism in peripheral tissues
